iECDH1ME8569_1439: Murein Recycling
Organism: Escherichia coli DH1
38 reactions and 29 genes.
The model file names no subsystems; reactions are grouped by the subsystem or pathway that their identifiers have in BiGG, VMH, KEGG or MetaCyc, so a group may be only a fragment of its pathway.

- H2O + Two disacharide linked murein units, tripeptide crosslinked tripeptide (A2pm->A2pm) (middle of chain) -> Two linked disacharide tripeptide murein units (uncrosslinked, middle of chain) in the periplasm. Murein L,D-endopeptidase (murein3px3p) (periplasm), no gene assigned. MetaNetX MNXR143242.
- Two linked disacharide tripeptide murein units (uncrosslinked, middle of chain) -> 2 N-Acetyl-D-glucosamine(anhydrous)N-Acetylmuramyl-tripeptide in the periplasm. Murein lytic transglycosylase (murein3p3p) (periplasm), encoded by mltE or mltC or yfhD or slt or mltA or mltB. MetaNetX MNXR143247.
- N-Acetyl-D-glucosamine(anhydrous)N-Acetylmuramyl-tripeptide + H2O -> L-alanine-D-glutamate-meso-2,6-diaminoheptanedioate + N-Acetyl-D-glucosamine(anhydrous)N-Acetylmuramic acid in the periplasm. N-Acetyl-D-glucosamine(anhydrous)N-Acetylmuramyl-tripeptide amidase (periplasm), encoded by amiA or amiC or amiB. MetaNetX MNXR95543.
- L-alanine-D-glutamate-meso-2,6-diaminoheptanedioate [periplasm] + ATP [cytosol] + H2O [cytosol] -> L-alanine-D-glutamate-meso-2,6-diaminoheptanedioate [cytosol] + ADP [cytosol] + H+ [cytosol] + Phosphate [cytosol]. Tripeptide (LalaDgluMdap) transport via ABC system (periplasm), encoded by mppA and oppB and oppC and oppD and oppF. MetaNetX MNXR94970.
- L-alanine-D-glutamate-meso-2,6-diaminoheptanedioate + H2O -> Meso-2,6-Diaminoheptanedioate + L-alanine-D-glutamate in the cytosol. L-alanyl-gamma-D-glutamyl-meso-diaminopimelate hydrolase, encoded by mpaA. MetaNetX MNXR101002.
- L-alanine-D-glutamate <-> L-alanine-L-glutamate in the cytosol. L-alanyl-gamma-glutamate epimerase (EC 5.1.1.20), encoded by ycjG. Rhea 28394, 28395; KEGG R10938; MetaNetX MNXR95690.
- L-alanine-L-glutamate + H2O -> L-Alanine + L-Glutamate in the cytosol. L-alanyl-gamma-L-glutamate peptidase (EC 3.4.13.18), encoded by pepD. Rhea 29336, 29337; MetaNetX MNXR101011.
- L-alanine-D-glutamate-meso-2,6-diaminoheptanedioate + ATP + UDP-N-acetylmuramate -> ADP + H+ + Phosphate + UDP-N-acetylmuramoyl-L-alanyl-D-gamma-glutamyl-meso-2,6-diaminopimelate in the cytosol. UDP-N-acetylmuramate:L-alanyl-gamma-D-glutamyl-meso-diaminopimelate ligase, encoded by mpl. MetaNetX MNXR143440.
- N-Acetyl-D-glucosamine(anhydrous)N-Acetylmuramic acid [periplasm] + H+ [periplasm] -> N-Acetyl-D-glucosamine(anhydrous)N-Acetylmuramic acid [cytosol] + H+ [cytosol]. GlcNAc-anhMurNAc transport in via proton symport (periplasm), encoded by ampG. MetaNetX MNXR95555.
- N-Acetyl-D-glucosamine(anhydrous)N-Acetylmuramic acid + H2O -> N-Acetyl-D-glucosamine + 1,6-anhydrous-N-Acetylmuramate in the cytosol. N-Acetyl-D-glucosamine(anhydrous)N-Acetylmuramyl beta -1,4-N-acetylglucosaminidase, encoded by nagZ. MetaNetX MNXR95550.
- N-Acetyl-D-glucosamine + ATP -> N-Acetyl-D-glucosamine 6-phosphate + ADP + H+ in the cytosol. N-acetylglucosamine kinase (EC 2.7.1.59), encoded by ycfX. Rhea 17420, 17418; KEGG R01201; MetaNetX MNXR95249.
- 1,6-anhydrous-N-Acetylmuramate + ATP + H2O -> N-acetylmuramate 6-phosphate + ADP + H+ in the cytosol. 1,6-anhydrous-N-Acetylmuramate kinase, encoded by anmK. MetaNetX MNXR95840.
- N-Acetyl-D-glucosamine(anhydrous)N-Acetylmuramyl-tripeptide [periplasm] + H+ [periplasm] -> N-Acetyl-D-glucosamine(anhydrous)N-Acetylmuramyl-tripeptide [cytosol] + H+ [cytosol]. GlcNAc-anhMurNAc tripeptide transport in via proton symport (periplasm), encoded by ampG. MetaNetX MNXR95545.
- N-Acetyl-D-glucosamine(anhydrous)N-Acetylmuramyl-tripeptide + H2O -> L-alanine-D-glutamate-meso-2,6-diaminoheptanedioate + N-Acetyl-D-glucosamine(anhydrous)N-Acetylmuramic acid in the cytosol. N-Acetyl-D-glucosamine(anhydrous)N-Acetylmuramyl-tripeptide amidase, encoded by ampD. MetaNetX MNXR95543.
- N-Acetyl-D-glucosamine(anhydrous)N-Acetylmuramyl-tripeptide + H2O -> N-Acetyl-D-glucosamine + 1,6-anhydrous-N-Acetylmuramyl-tripeptide in the cytosol. N-Acetyl-D-glucosamine(anhydrous)N-Acetylmuramyl-tripeptide beta -1,4-N-acetylglucosaminidase, encoded by nagZ. MetaNetX MNXR95544.
- 1,6-anhydrous-N-Acetylmuramyl-tripeptide + H2O -> L-alanine-D-glutamate-meso-2,6-diaminoheptanedioate + 1,6-anhydrous-N-Acetylmuramate in the cytosol. Anhydrous-N-Acetylmuramyl-tripeptide amidase, encoded by ampD. MetaNetX MNXR95792.
- H2O + Two disacharide linked murein units, pentapeptide corsslinked tripeptide (A2pm->A2pm) (middle of chain) -> Two linked disacharide pentapeptide and tripeptide murein units (uncrosslinked, middle of chain) in the periplasm. Murein L,D-endopeptidase (murein5px3p) (periplasm), no gene assigned. MetaNetX MNXR143243.
- D-Alanyl-D-alanine + H2O -> 2 D-Alanine in the cytosol. D-alanine-D-alanine dipeptidase (EC 3.4.13.22), encoded by ddpX. Rhea 20662, 20664; KEGG R07651; MetaNetX MNXR95675.
- H2O + Two disacharide linked murein units, tripeptide crosslinked tetrapeptide (A2pm->D-ala) (middle of chain) -> Two linked disacharide tetrapeptide and tripeptide murein units (uncrosslinked, middle of chain) in the periplasm. Murein D,D-endopeptidase (murein3px4p) (periplasm), encoded by dacB or mepA or pbpG. MetaNetX MNXR101435.
- Two linked disacharide tetrapeptide and tripeptide murein units (uncrosslinked, middle of chain) -> N-Acetyl-D-glucosamine(anhydrous)N-Acetylmuramyl-tripeptide + N-Acetyl-D-glucosamine(anhydrous)N-Acetylmuramyl-tetrapeptide in the periplasm. Murein lytic transglycosylase (murein4p3p) (periplasm), encoded by mltE or yfhD or mltC or slt or mltA or mltB. MetaNetX MNXR143246.
- N-Acetyl-D-glucosamine(anhydrous)N-Acetylmuramyl-tetrapeptide + H2O -> L-alanine-D-glutamate-meso-2,6-diaminoheptanedioate-D-alanine + N-Acetyl-D-glucosamine(anhydrous)N-Acetylmuramic acid in the periplasm. N-Acetyl-D-glucosamine(anhydrous)N-Acetylmuramyl-tetrapeptide amidase (periplasm), encoded by amiA or amiC or amiB. MetaNetX MNXR95546.
- L-alanine-D-glutamate-meso-2,6-diaminoheptanedioate-D-alanine + H2O -> L-alanine-D-glutamate-meso-2,6-diaminoheptanedioate + D-Alanine in the periplasm. Tetrapeptide L,D-carboxypeptidase (periplasm), no gene assigned. MetaNetX MNXR95049.
- L-alanine-D-glutamate-meso-2,6-diaminoheptanedioate-D-alanine [periplasm] + ATP [cytosol] + H2O [cytosol] -> L-alanine-D-glutamate-meso-2,6-diaminoheptanedioate-D-alanine [cytosol] + ADP [cytosol] + H+ [cytosol] + Phosphate [cytosol]. Tetrapeptide (LalaDgluMdapDala) transport via ABC system (periplasm), encoded by ECDH1ME8569_o0022 and oppB and oppC and oppD and oppF. MetaNetX MNXR95050.
- L-alanine-D-glutamate-meso-2,6-diaminoheptanedioate-D-alanine + H2O -> L-alanine-D-glutamate-meso-2,6-diaminoheptanedioate + D-Alanine in the cytosol. Tetrapeptide L,D-carboxypeptidase, encoded by ldcA. MetaNetX MNXR95049.
- L-alanine-D-glutamate-meso-2,6-diaminoheptanedioate-D-alanine + ATP + UDP-N-acetylmuramate -> ADP + H+ + Phosphate + UDP-N-acetylmuramoyl-L-alanyl-D-gamma-glutamyl-meso-2,6-diaminopimelate-D-alanine in the cytosol. UDP-N-acetylmuramate:L-alanyl-gamma-D-glutamyl-meso-diaminopimelate-D-alanine ligase, encoded by mpl. MetaNetX MNXR143441.
- H2O + UDP-N-acetylmuramoyl-L-alanyl-D-gamma-glutamyl-meso-2,6-diaminopimelate-D-alanine -> D-Alanine + UDP-N-acetylmuramoyl-L-alanyl-D-gamma-glutamyl-meso-2,6-diaminopimelate in the cytosol. UDP-N-acetylmuramoyl-L-alanyl-D-gamma-glutamyl-meso-2,6-diaminopimelate-D-alanine L,D-carboxypeptidase, encoded by ldcA. MetaNetX MNXR105116.
- N-Acetyl-D-glucosamine(anhydrous)N-Acetylmuramyl-tetrapeptide + H2O -> D-Alanine + N-Acetyl-D-glucosamine(anhydrous)N-Acetylmuramyl-tripeptide in the periplasm. N-Acetyl-D-glucosamine(anhydrous)N-Acetylmuramyl-tetrapeptide L,D-carboxypeptidase (periplasmic), no gene assigned. MetaNetX MNXR95547.
- N-Acetyl-D-glucosamine(anhydrous)N-Acetylmuramyl-tetrapeptide [periplasm] + H+ [periplasm] -> N-Acetyl-D-glucosamine(anhydrous)N-Acetylmuramyl-tetrapeptide [cytosol] + H+ [cytosol]. GlcNAc-anhMurNAc tetrapeptide transport in via proton symport (periplasm), encoded by ampG. MetaNetX MNXR95549.
- N-Acetyl-D-glucosamine(anhydrous)N-Acetylmuramyl-tetrapeptide + H2O -> L-alanine-D-glutamate-meso-2,6-diaminoheptanedioate-D-alanine + N-Acetyl-D-glucosamine(anhydrous)N-Acetylmuramic acid in the cytosol. N-Acetyl-D-glucosamine(anhydrous)N-Acetylmuramyl-tetrapeptide amidase, encoded by ampD. MetaNetX MNXR95546.
- N-Acetyl-D-glucosamine(anhydrous)N-Acetylmuramyl-tetrapeptide + H2O -> D-Alanine + N-Acetyl-D-glucosamine(anhydrous)N-Acetylmuramyl-tripeptide in the cytosol. N-Acetyl-D-glucosamine(anhydrous)N-Acetylmuramyl-tetrapeptide L,D-carboxypeptidase, encoded by ldcA. MetaNetX MNXR95547.
- N-Acetyl-D-glucosamine(anhydrous)N-Acetylmuramyl-tetrapeptide + H2O -> N-Acetyl-D-glucosamine + 1,6-anhydrous-N-Acetylmuramyl-tetrapeptide in the cytosol. N-Acetyl-D-glucosamine(anhydrous)N-Acetylmuramyl-tetrapeptide beta -1,4-N-acetylglucosaminidase, encoded by nagZ. MetaNetX MNXR95548.
- 1,6-anhydrous-N-Acetylmuramyl-tetrapeptide + H2O -> L-alanine-D-glutamate-meso-2,6-diaminoheptanedioate-D-alanine + 1,6-anhydrous-N-Acetylmuramate in the cytosol. Anhydrous-N-Acetylmuramyl-tetrapeptide amidase, encoded by ampD. MetaNetX MNXR95793.
- 1,6-anhydrous-N-Acetylmuramyl-tetrapeptide + H2O -> D-Alanine + 1,6-anhydrous-N-Acetylmuramyl-tripeptide in the cytosol. Anhydrous-N-Acetylmuramyl-tetrapeptide L,D-carboxypeptidase, encoded by ldcA. MetaNetX MNXR95794.
- H2O + Two disacharide linked murein units, pentapeptide crosslinked tetrapeptide (A2pm->D-ala) (middle of chain) -> Two linked disacharide pentapeptide and tetrapeptide murein units (uncrosslinked, middle of chain) in the periplasm. Murein D,D-endopeptidase (murein5px4p) (periplasm), encoded by dacB or mepA or pbpG. MetaNetX MNXR101436.
- H2O + Three disacharide linked murein units (tetrapeptide crosslinked tetrapeptide (A2pm->D-ala) & tetrapeptide corsslinked tetrapeptide (A2pm->D-ala)) (middle of chain) -> Three disacharide linked murein units (tetrapeptide crosslinked tetrapeptide (A2pm->D-ala), one uncrosslinked tetrapaptide) (middle of chain) in the periplasm. Murein D,D-endopeptidase (murein4px4px4p) (periplasm), encoded by dacB or mepA or pbpG. MetaNetX MNXR143211.
- Three disacharide linked murein units (tetrapeptide crosslinked tetrapeptide (A2pm->D-ala), one uncrosslinked tetrapaptide) (middle of chain) -> N-Acetyl-D-glucosamine(anhydrous)N-Acetylmuramyl-tetrapeptide + Two disacharide linked murein units, tetrapeptide corsslinked tetrapeptide (A2pm->D-ala) (middle of chain) in the periplasm. Murein lytic transglycosylase (murein4px4p4p) (periplasm), encoded by mltB or mltE or mltC or yfhD or slt or mltA. MetaNetX MNXR143248.
- H2O + Two disacharide linked murein units, tetrapeptide corsslinked tetrapeptide (A2pm->D-ala) (middle of chain) -> Two linked disacharide tetrapeptide murein units (uncrosslinked, middle of chain) in the periplasm. Murein D,D-endopeptidase (murein4px4p) (periplasm), encoded by dacB or mepA or pbpG. MetaNetX MNXR143210.
- Two linked disacharide tetrapeptide murein units (uncrosslinked, middle of chain) -> 2 N-Acetyl-D-glucosamine(anhydrous)N-Acetylmuramyl-tetrapeptide in the periplasm. Murein lytic transglycosylase (murein4p4p) (periplasm), encoded by yfhD or mltC or slt or mltA or mltB or mltE. MetaNetX MNXR143245.